Increased, Induction of pyruvate dehydrogenase (PDH) leads to Increase, Oxidative metabolism
Key event relationship 762, AOP-Wiki
Upstream event: Increased, Induction of pyruvate dehydrogenase (PDH)
Downstream event: Increase, Oxidative metabolism

Part of:
- Inhibition of pyruvate dehydrogenase kinase leading to hepatocellular adenomas and carcinomas (in mouse and rat) (AOP 108)